Pathway: riboflavin biosynthesis
Organism: Shewanella oneidensis (strain ATCC 700550 / JCM 31522 / CIP 106686 / LMG 19005 / NCIMB 14063 / MR-1)

Class: Cofactor biosynthesis

Sub-pathway: 2-hydroxy-3-oxobutyl phosphate from D-ribulose 5-phosphate
Step 1 of 1: 3,4-dihydroxy-2-butanone 4-phosphate synthase, gene ribB (SO_0142), UniProt Q8EKF2, EC 4.1.99.12
  D-ribulose 5-phosphate = (2S)-2-hydroxy-3-oxobutyl phosphate + formate + H(+) [RHEA:18457]
  Cofactors: Mg(2+), Mn(2+)
  Evidence for the pathway: by sequence model

Sub-pathway: 5-amino-6-(D-ribitylamino)uracil from GTP
Step 1 of 4: GTP cyclohydrolase-2, gene ribA (SO_2831), UniProt Q8EDD1, EC 3.5.4.25
  GTP + 4 H2O = 2,5-diamino-6-hydroxy-4-(5-phosphoribosylamino)-pyrimidine + formate + 2 phosphate + 3 H(+) [RHEA:23704]
  Cofactors: Zn(2+)
  Function: Catalyzes the conversion of GTP to 2,5-diamino-6-ribosylamino-4(3H)-pyrimidinone 5'-phosphate (DARP), formate and pyrophosphate.
  Evidence for the pathway: by sequence model

Sub-pathway: riboflavin from 2-hydroxy-3-oxobutyl phosphate and 5-amino-6-(D-ribitylamino)uracil
Step 1 of 2: 6,7-dimethyl-8-ribityllumazine synthase, gene ribH (SO_3466), UniProt Q8EBP3, EC 2.5.1.78
  (2S)-2-hydroxy-3-oxobutyl phosphate + 5-amino-6-(D-ribitylamino)uracil = 6,7-dimethyl-8-(1-D-ribityl)lumazine + phosphate + 2 H2O + H(+) [RHEA:26152]
  Function: Catalyzes the formation of 6,7-dimethyl-8-ribityllumazine by condensation of 5-amino-6-(D-ribitylamino)uracil with 3,4-dihydroxy-2-butanone 4-phosphate. This is the penultimate step in the biosynthesis of riboflavin.
  Evidence for the pathway: by sequence model
